Text mining of the figure suggests these Homo sapiens genes: ING2, CXCL11, CCL18

Caption: Putative signaling pathway involved in HRPC–CAF transition mediated by PDGF-BB increase. In the proposed model, PDGF-BB is involved in HPRC-CAF transition induced by 92.1UM, confirmed by the significantly increased of CAF markers. PDGF-BB released by activated HRPC binds in an autocrine manner to the receptor PDGFRβ, allowing its activation by dimerization and autophosphorylation. In our model, we verified the involvement of the JAK/STAT pathway as indicated by the nuclear translocation of phospho-STAT3 following activation by 92.1UM. STAT3 transcription factor is known to increase the transcription of specific genes such as IL-10, TGF-β1, CCL10, CXCL11, and VEGF as observed in HRPC cocultured with 92.1UM. Indeed, activated HRPC could support different activities of 92.1UM (proliferation, migration, invasion, angiogenesis, and immune escape) by producing different cytokines and chemokines. Imatinib inhibits PDGFRβ activation and, consequently, CAF transition and tumor invasiveness. Abbreviations: 92.1UM, human uveal melanoma; HRPC, primary human retinal pericytes; CAF, cancer-associated fibroblasts; TGF-β1, transforming growth factor beta; α-SMA, alpha-smooth muscle actin; FSP1, fibroblast-specific protein 1; NG2, neural/glial antigen 2; PDGFR, platelet-derived growth factor receptor; PDGF, platelet-derived growth factor; STAT, signal transducer and activator of transcription; IL-10, interleukin 10; CXCL11, C-X-C motif chemokine 11; CCL18, C-C motif chemokine ligand 18;VEGF, vascular endothelial growth factor.
Paper: Uveal Melanoma Cells Elicit Retinal Pericyte Phenotypical and Biochemical Changes in an in Vitro Model of Coculture. Carmelina Daniela Anfuso, et al. Int J Mol Sci. 2020 Aug;21(15):5557. PMC7432414, Figure 6
Pathway figure: Putative signaling pathway involved in HRPC–CAF transition mediated by PDGF-BB increase
